Type: chemical
Organism: Homo sapiens

Targets:
1. [this chemical] down-regulates ABL1 by chemical inhibition. Other
2. [this chemical] down-regulates the activity of ABL1 by chemical inhibition. PMID 22037378
3. [this chemical] down-regulates the activity of AURKA by chemical inhibition. PMID 22037378
4. [this chemical] down-regulates the activity of FLT3 by chemical inhibition. PMID 22037378
5. [this chemical] down-regulates FLT3 by chemical inhibition. Other

Regulator: [4-[2-(1H-indazol-3-yl)ethenyl]phenyl]-(1-piperazinyl)methanone
Identifier: CHEBI:91441